3',3',3'-c-tri-AMP + H2O = A[3'-5']pA[3'-5']pAp[3'] + H(+)
Rhea reaction RHEA:72859

Left side:
- 3',3',3'-c-tri-AMP [cyclic A(3'-5')pA(3'-5')pA(3'-5')p(3−)]: CHEBI:192523; formula C30H33N15O18P3, charge -3; SMILES Nc1ncnc2c1ncn2[C@@H]1O[C@@H]2COP(=O)([O-])O[C@H]3[C@@H](O)[C@H](n4cnc5c(N)ncnc54)O[C@@H]3COP(=O)([O-])O[C@H]3[C@@H](O)[C@H](n4cnc5c(N)ncnc54)O[C@@H]3COP(=O)([O-])O[C@H]2[C@H]1O
- H2O [water]: CHEBI:15377; formula H2O, charge 0; SMILES O
Right side:
- A[3'-5']pA[3'-5']pAp[3'] [A[3'-5']pA[3'-5']pAp[3'](4−)]: CHEBI:192530; formula C30H34N15O19P3, charge -4; SMILES Nc1ncnc2c1ncn2[C@@H]1O[C@H](COP(=O)([O-])O[C@H]2[C@@H](O)[C@H](n3cnc4c(N)ncnc43)O[C@@H]2COP(=O)([O-])O[C@H]2[C@@H](O)[C@H](n3cnc4c(N)ncnc43)O[C@@H]2CO)[C@@H](OP(=O)([O-])[O-])[C@H]1O
- H(+) [hydron]: CHEBI:15378; formula H, charge 1; SMILES [H+]
Reaction SMILES (left to right): NC1=NC=NC2=C1N=CN2[C@@H]1O[C@@H]2COP(=O)([O-])O[C@H]3[C@@H](O)[C@H](N4C=NC5=C4N=CN=C5N)O[C@@H]3COP(=O)([O-])O[C@H]3[C@@H](O)[C@H](N4C=NC5=C4N=CN=C5N)O[C@@H]3COP(=O)([O-])O[C@H]2[C@H]1O.[H]O[H]>>NC1=NC=NC2=C1N=CN2[C@@H]1O[C@H](COP(=O)([O-])O[C@H]2[C@@H](O)[C@H](N3C=NC4=C3N=CN=C4N)O[C@@H]2COP(=O)([O-])O[C@H]2[C@@H](O)[C@H](N3C=NC4=C3N=CN=C4N)O[C@@H]2CO)[C@@H](OP(=O)([O-])[O-])[C@H]1O.[H+]
Status: approved, chemically balanced.

Enzymes curated in Swiss-Prot (10 proteins, 10 organisms):
- Acinetobacter phage Ac42 (Acinetobacter phage 42): 57B, Anti-CBASS protein Acb1 (E5EYS5; physiological direction left-to-right; experimental; PMID:35395152)
- Caulobacter sp. (strain RHG1): Anti-CBASS protein Acb1 (P0DTK9; physiological direction left-to-right; experimental; PMID:35395152)
- Enterobacteria phage T4 (Bacteriophage T4): 57B, Anti-CBASS protein Acb1 (P04533; physiological direction left-to-right; experimental; PMID:35395152)
- Erwinia phage FBB1: Anti-CBASS protein Acb1 (A0A868BQY3; physiological direction left-to-right; experimental; PMID:35395152)
- Escherichia phage RB16: 57B, Anti-CBASS protein Acb1 (D9ICP2; physiological direction left-to-right; experimental; PMID:35395152)
- Salmonella phage S16 (Salmonella phage vB_SenM-S16): Anti-CBASS protein Acb1 (M1EAP5; physiological direction left-to-right; experimental; PMID:35395152)
- Shigella phage SP18: gp57B, Anti-CBASS protein Acb1 (E3SEW0; physiological direction left-to-right; experimental; PMID:35395152)
- Sphingomonas paeninsulae: D3Y57_19160, Anti-CBASS protein Acb1 (A0A494TJG7; physiological direction left-to-right; experimental; PMID:35395152)
- Vibrio phage KVP40 (isolate Vibrio parahaemolyticus/Japan/Matsuzaki/1991) (KVP40) (Bacteriophage KVP40): 57B, Anti-CBASS protein Acb1 (Q6WHI1; physiological direction left-to-right; experimental; PMID:35395152)
- Yersinia phage phiR1-RT: g142, Anti-CBASS protein Acb1 (I7K316; physiological direction left-to-right; experimental; PMID:35395152)

Literature: PMID:35395152
